L-lysine biosynthesis via DAP pathway in Corynebacterium aurimucosum (strain ATCC 700975 / DSM 44827 / CIP 107346 / CN-1) (Corynebacterium nigricans)

Class: Amino-acid biosynthesis

Sub-pathway: (S)-tetrahydrodipicolinate from L-aspartate
Step 3 of 4: 4-hydroxy-tetrahydrodipicolinate synthase, gene dapA (cauri_1515), UniProt C3PH04, EC 4.3.3.7
  L-aspartate 4-semialdehyde + pyruvate = (2S,4S)-4-hydroxy-2,3,4,5-tetrahydrodipicolinate + H2O + H(+) [RHEA:34171]
  Location: Cytoplasm
  Function: Catalyzes the condensation of (S)-aspartate-beta-semialdehyde [(S)-ASA] and pyruvate to 4-hydroxy-tetrahydrodipicolinate (HTPA).
  Evidence for the pathway: by sequence model
Step 4 of 4: 4-hydroxy-tetrahydrodipicolinate reductase, gene dapB (cauri_1517), UniProt C3PH06, EC 1.17.1.8
  (S)-2,3,4,5-tetrahydrodipicolinate + NAD(+) + H2O = (2S,4S)-4-hydroxy-2,3,4,5-tetrahydrodipicolinate + NADH + H(+) [RHEA:35323]
  (S)-2,3,4,5-tetrahydrodipicolinate + NADP(+) + H2O = (2S,4S)-4-hydroxy-2,3,4,5-tetrahydrodipicolinate + NADPH + H(+) [RHEA:35331]
  Location: Cytoplasm
  Evidence for the pathway: by sequence model

Sub-pathway: DL-2,6-diaminopimelate from LL-2,6-diaminopimelate
Step 1 of 1: Diaminopimelate epimerase, gene dapF (cauri_1487), UniProt C3PGX6, EC 5.1.1.7
  (2S,6S)-2,6-diaminopimelate = meso-2,6-diaminopimelate [RHEA:15393]
  Location: Cytoplasm
  Evidence for the pathway: by sequence model
